MNXR104952: Tryptamine:oxygen oxidoreductase(deaminating)(flavin-containing)

Reaction: indole-3-acetaldehyde + NH4(+) + H2O2 = O2 + tryptamine + H2O
Mass and charge balanced.
Compounds:
- indole-3-acetaldehyde (MNXM518; chebi:18086), C10H9NO, charge 0, SMILES O=CCC1=CNC2=C1C=CC=C2
- NH4(+) (MNXM729302; chebi:28938), H4N, charge 1, SMILES [H][N+]([H])([H])[H]
- H2O2 (MNXM732620; chebi:16240), H2O2, charge 0, SMILES [H]OO[H]
- O2 (MNXM735438; chebi:15379), O2, charge 0, SMILES O=O
- tryptamine (MNXM806; chebi:57887), C10H13N2, charge 1, SMILES [NH3+]CCC1=CNC2=CC=CC=C12
- H2O (WATER; mnx:WATER), H2O, charge 0, SMILES [H]O[H]
EC numbers: 1.4.3.21 (primary-amine oxidase); 1.4.3.22 (diamine oxidase); 1.4.3.4 (monoamine oxidase); 1.4.3.5 (pyridoxal 5'-phosphate synthase); 1.4.3.6 (Transferred entry: 1.4.3.21 and 1.4.3.22); 1.5.3.17 (non-specific polyamine oxidase)

The same reaction in each source database:
- BiGG TRYPTAOX (Tryptamine:oxygen oxidoreductase(deaminating)(flavin-containing)): Hydrogen peroxide + Ammonium + Indole 3 acetaldehyde C10H9NO = H2O H2O + O2 O2 + Tryptamine cytosol
- KEGG R02173 (tryptamine:oxygen oxidoreductase(deaminating)): Tryptamine + H2O + Oxygen <=> Indole-3-acetaldehyde + Ammonia + Hydrogen peroxide
- MetaCyc RXN-1401: tryptamine + H2O + dioxygen => ammonium + (indol-3-yl)acetaldehyde + hydrogen peroxide
- Rhea 59416: tryptamine + O2 + H2O = indole-3-acetaldehyde + H2O2 + NH4(+)
- SABIO-RK 2147: H2O + O2 + Tryptamine = NH3 + H2O2 + Indole-3-acetaldehyde
- ModelSEED rxn01564 (Tryptamine:oxygen oxidoreductase(deaminating); R02173; Tryptamine:oxygen oxidoreductase(deaminating)(flavin-containing); tryptamine oxidase): H2O + O2 + Tryptamine = NH3 + H2O2 + Indoleacetaldehyde
- ModelSEED rxn23700 (tryptamine oxidase; RXN-1401.m; Tryptamine:oxygen oxidoreductase(deaminating); Tryptamine:oxygen oxidoreductase(deaminating)(flavin-containing)): H2O + O2 + Tryptamine = NH3 + H2O2 + Indoleacetaldehyde
- ModelSEED rxn30785 (RXN-1401; Tryptamine:oxygen oxidoreductase(deaminating); Tryptamine:oxygen oxidoreductase(deaminating)(flavin-containing); reac_655; tryptamine oxidase): H2O + O2 + Tryptamine = NH3 + H2O2 + Indoleacetaldehyde
- ModelSEED rxn31773 (Tryptamine:oxygen oxidoreductase(deaminating); Tryptamine:oxygen oxidoreductase(deaminating)(flavin-containing); rxn1079_p; tryptamine oxidase): H2O + O2 + Tryptamine = NH3 + H2O2 + Indoleacetaldehyde
- ModelSEED rxn44716: H2O + O2 + Tryptamine = H2O2 + Indoleacetaldehyde + NH4+
- VMH TRYPTAOX: Water + O2 + Tryptamine => Hydrogen peroxide + Ammonium + indol-3-ylacetaldehyde
